PWP2 (PWP2 periodic tryptophan protein homolog (yeast))
Signalling relations curated in SPIKE. Organism: Homo sapiens.

- Interacts with: TOM1L1 (IP) [PMID 16169070]; SEC62 (IP) [PMID 16713569]